Organism: Homo sapiens
Source: CORUM
Cell line: human embryonic kidney 293T cells
Purification: anti tag coimmunoprecipitation
Reference: PMID 18799622

Subunits (2):
- VPS16 (VPS16 core subunit of CORVET and HOPS complexes): Vacuolar protein sorting-associated protein 16 homolog
- AKTIP (AKT interacting protein): AKT-interacting protein

Complex: FTS-Vps16 complex
FTS and Hook proteins associate with class B and class C components of the HOPS complex.
Functions: endosomal transport
